Organism: Mus musculus

Receptors in cell-cell communication lists:
1. Notch1 (Neurogenic locus notch homolog protein 1): listed by Baccin 2020, Cain 2020, CellChatDB v2, CellTalkDB, ConnectomeDB2025, Ding 2016, LIANA mouse consensus, NicheNet v1, OmniPath ligrecextra, Skelly 2018, Yuzwa 2016; NOTCH signalling; cell-cell contact; stimulation; membrane ligand; curators' verdict: correct; PMID 22353464, 30289388, 19144989, 11006133, 32820046, 9819428, 1006133, 98194281, 21685328, 17537801, 16140393
2. Notch2 (Neurogenic locus notch homolog protein 2): listed by Baccin 2020, Cain 2020, CellChatDB v2, CellTalkDB, ConnectomeDB2025, Ding 2016, LIANA mouse consensus, NicheNet v1, OmniPath ligrecextra, Yuzwa 2016; NOTCH signalling; cell-cell contact; stimulation; membrane ligand; curators' verdict: correct; PMID 22353464, 30289388, 10958687, 32820046, 9244302, 21685328, 23111325
3. Notch3 (Neurogenic locus notch homolog protein 3): listed by Baccin 2020, Cain 2020, CellChatDB v2, CellTalkDB, ConnectomeDB2025, LIANA mouse consensus, NicheNet v1, OmniPath ligrecextra, Skelly 2018, Yuzwa 2016; NOTCH signalling; cell-cell contact; stimulation; membrane ligand; curators' verdict: correct; PMID 22353464, 19398556, 11006133, 12482954, 18182388, 21685328
4. Notch4 (Neurogenic locus notch homolog protein 4): listed by Cain 2020, CellChatDB v2, CellTalkDB, Ding 2016, LIANA mouse consensus, NicheNet v1, OmniPath ligrecextra, Skelly 2018; NOTCH signalling; cell-cell contact; stimulation; PMID 22353464, 16921404, 29910816
5. Mtnr1a (Melatonin receptor type 1A): listed by NicheNet v1; predicted

Ligand: Dll1
Protein name: Delta-like protein 1